Pathway figure: SNPs affecting expression of genes in the VEGF signalling pathway
Paper: Genetics, epigenetics and pharmaco-(epi)genomics in angiogenesis. Ian Buysschaert, et al. J Cell Mol Med. 2008 Dec;12(6b):2533-2551. PMC3828872, F2

Caption: SNPs affecting expression of genes in the VEGF signalling pathway. Green boxes denote increased, whereas red boxes denote reduced expression of the respective protein levels or function. The A allele of the two coding VEGFR-2 SNPs, i.e. rs2305948 and rs1870377, induces a valine to isoleucine and histidine to glutamine substitution, respectively, at positions 297 and 472, thereby reducing the affinity for VEGF. In HIF-1α, the T allele of rs11549465 induces a proline to serine substitution at position 582, and the A allele in rs11549467 induces an alanine to threonine substitution at position 588, thereby increasing HIF-1α stability. PHD, prolyl hydroxylation domain protein; VHL, von Hippel-Lindau protein; HIF, hypoxia inducible factor; VEGF-A, vascular endothelial growth factor-A; VEGFR, VEGF receptor.
